EC 7.6.2.16: ABC-type putrescine transporter (BRENDA)

Protein in Escherichia coli: studied in [Terui 2014, Igarashi 1999, Kurihara 2009, Pistocchi 1993, Kurihara 2011, Igarashi 2010, Igarashi 2001]
Natural substrates and products in Escherichia coli: ATP + H2O + putrescine-[putrescine-binding protein][side 1] -> ADP + phosphate + putrescine[side 2] + [putrescine-binding protein][side 1] [Terui 2014, Kurihara 2009, Kurihara 2011, Igarashi 2010]; ATP + H2O + putrescine-[putrescine-binding protein PotF][side 1] -> ADP + phosphate + putrescine[side 2] + [putrescine-binding protein PotF][side 1] [Igarashi 1999, Pistocchi 1993, Igarashi 2001]
Cofactors in Escherichia coli: ATP (dependent on) [Terui 2014]
Inhibitors (-) in Escherichia coli: putrescine (putrescine uptake by the enzyme is gradually inhibited by increasing levels of putrescine) [Terui 2014]; spermidine (putrescine uptake by the enzyme is gradually inhibited by increasing levels of spermidine) [Terui 2014]
KM in Escherichia coli: 0.00057 mM for putrescine-[putrescine-binding protein][side 1] (pH and temperature not specified in the publication) [Terui 2014]; 0.0005 mM for putrescine-[putrescine-binding protein PotF][side 1] (pH and temperature not specified in the publication) [Igarashi 1999, Igarashi 2001]; 0.0015 mM for putrescine-[putrescine-binding protein][side 1] (pH and temperature not specified in the publication) [Kurihara 2011]; 0.0005 mM for putrescine-[putrescine-binding protein][side 1] (pH and temperature not specified in the publication) [Igarashi 2010]
Localisation in Escherichia coli: plasma membrane [Igarashi 1999, Igarashi 2010]; membrane [Pistocchi 1993]
Subunits in Escherichia coli: x * 38000 + x * 45000 + x * 31000-35000 + x * 31000-35000, subunits PotF, PotG, PotH and PotI, calculated from amino acid sequence [Igarashi 1999, Igarashi 2001]; x * 38000 + x * 45000 + x * 35000 + x * 31000, subunits PotF, PotG, PotH and PotI, SDS-PAGE [Pistocchi 1993]; x * 40809 + x * 44782 + x * 35487 + x * 30539, subunits PotF, PotG, PotH and PotI, calculated from amino acid sequence [Pistocchi 1993]
Cloning in Escherichia coli: expressed in Escherichia coli polyamine-deficient KK3131 cells [Terui 2014]
Names used in Escherichia coli: potFGHI [Terui 2014, Kurihara 2009, Kurihara 2011, Igarashi 2010, Igarashi 2001]; ATP-binding cassette putrescine-specific uptake system [Igarashi 1999]; PotF (putrescine-binding protein subunit) [Igarashi 1999]; potFGHI (operon name) [Igarashi 1999, Pistocchi 1993]; PotG (membrane-associated ATPase subunit) [Igarashi 1999]; PotH (channel-forming protein subunit) [Igarashi 1999]; PotI (channel-forming protein subunit) [Igarashi 1999]; ATP-dependent putrescine transporter [Kurihara 2009]; putrescine importer [Kurihara 2009]; putrescine transport system [Pistocchi 1993]; dependent putrescine transporter [Kurihara 2011]; PUT-specific uptake system [Igarashi 2010]; ATP binding cassette putrescine-specific uptake system [Igarashi 2001]; putrescine-specific uptake system (consists of PotF (the substrate binding protein), PotG (an ATPase), and PotH and PotI (channel-forming transmembrane proteins)) [Igarashi 2001]

Protein in Treponema pallidum: TP_0655 (O83661) [Machius 2007]
Natural substrates and products in Treponema pallidum: ATP + H2O + putrescine-[putrescine-binding protein][side 1] -> ADP + phosphate + putrescine[side 2] + [putrescine-binding protein][side 1] (the enzyme shows a marked preference for putrescine over spermidine) [Machius 2007]; ATP + H2O + spermidine-[spermidine-binding protein][side 1] -> ADP + phosphate + spermidine[side 2] + [spermidine-binding protein][side 1] [Machius 2007]
Substrates and products in Treponema pallidum: no binding activity to cadaverine and spermine [Machius 2007]
Localisation in Treponema pallidum: cytoplasmic membrane [Machius 2007]
Subunits in Treponema pallidum: monomer (1 * 39000, SDS-PAGE) [Machius 2007]; monomer (1 * 34000, calculated from amino acid sequence) [Machius 2007]
Crystal structure in Treponema pallidum: hanging drop vapor diffusion method, using 10-12% (w/v) PEG 20K, 0.1 M MES, pH 6.5 [Machius 2007]
Cloning in Treponema pallidum: expressed in Escherichia coli BL21 AI cells [Machius 2007]
Purification in Treponema pallidum: Ni-NTA agarose column chromatography and Superdex 75 gel filtration [Machius 2007]
Names used in Treponema pallidum: PotD [Machius 2007]; Tp0655 [Machius 2007]

Protein in Homo sapiens: studied in [Abdulhussein 2014]
Natural substrates and products in Homo sapiens: ATP + H2O + putrescine-[putrescine-binding protein][side 1] -> ADP + phosphate + putrescine[side 2] + [putrescine-binding protein][side 1] [Abdulhussein 2014]
Source tissue in Homo sapiens: HCT-116 cell [Abdulhussein 2014]
Names used in Homo sapiens: DAX [Abdulhussein 2014]; SLC3A2 [Abdulhussein 2014]

Protein in Escherichia coli W3110: studied in [Terui 2014, Pistocchi 1993]
Natural substrates and products in Escherichia coli W3110: ATP + H2O + putrescine-[putrescine-binding protein][side 1] -> ADP + phosphate + putrescine[side 2] + [putrescine-binding protein][side 1] [Terui 2014]; ATP + H2O + putrescine-[putrescine-binding protein PotF][side 1] -> ADP + phosphate + putrescine[side 2] + [putrescine-binding protein PotF][side 1] [Pistocchi 1993]

References:
[Abdulhussein 2014] Abdulhussein, A.A.; Wallace, H.M. Polyamines and membrane transporters (2014), Amino Acids, 46, 655-660 .
[Terui 2014] Terui, Y.; Saroj, S.D.; Sakamoto, A.; Yoshida, T.; Higashi, K.; Kurihara, S.; Suzuki, H.; Toida, T.; Kashiwagi, K.; Igarashi, K. Properties of putrescine uptake by PotFGHI and PuuP and their physiological significance in Escherichia coli (2014), Amino Acids, 46, 661-670 .
[Igarashi 1999] Igarashi, K.; Kashiwagi, K. Polyamine transport in bacteria and yeast (1999), Biochem. J., 344, 633-642 .
[Kurihara 2009] Kurihara, S.; Tsuboi, Y.; Oda, S.; Kim, H.G.; Kumagai, H.; Suzuki, H. The putrescine importer PuuP of Escherichia coli K-12 (2009), J. Bacteriol., 191, 2776-2782 .
[Pistocchi 1993] Pistocchi, R.; Kashiwagi, K.; Miyamoto, S.; Nukui, E.; Sadakata, Y.; Kobayashi, H.; Igarashi, K. Characteristics of the operon for a putrescine transport system that maps at 19 minutes on the Escherichia coli chromosome (1993), J. Biol. Chem., 268, 146-152 .
[Kurihara 2011] Kurihara, S.; Suzuki, H.; Oshida, M.; Benno, Y. A novel putrescine importer required for type 1 pili-driven surface motility induced by extracellular putrescine in Escherichia coli K-12 (2011), J. Biol. Chem., 286, 10185-10192 .
[Machius 2007] Machius, M.; Brautigam, C.; Tomchick, D.; Ward, P.; Otwinowski, Z.; Blevins, J.; Deka, R.; Norgard, M. Structural and biochemical basis for polyamine binding to the Tp0655 lipoprotein of Treponema pallidum Putative Role for Tp0655 (TpPotD) as a polyamine receptor (2007), J. Mol. Biol., 373, 681-694 .
[Igarashi 2010] Igarashi, K.; Kashiwagi, K. Characteristics of cellular polyamine transport in prokaryotes and eukaryotes (2010), Plant Physiol. Biochem., 48, 506-512 .
[Igarashi 2001] Igarashi, K.; Ito, K.; Kashiwagi, K. Polyamine uptake systems in Escherichia coli (2001), Res. Microbiol., 152, 271-278 .